Organism: Shewanella frigidimarina (strain NCIMB 400)

Sub-pathway: D-glycero-alpha-D-manno-heptose 7-phosphate and D-glycero-beta-D-manno-heptose 7-phosphate from sedoheptulose 7-phosphate
Step 1 of 1: Phosphoheptose isomerase, gene gmhA (Sfri_0387), UniProt Q088R5, EC 5.3.1.28
  2 D-sedoheptulose 7-phosphate = D-glycero-alpha-D-manno-heptose 7-phosphate + D-glycero-beta-D-manno-heptose 7-phosphate [RHEA:27489]
  Cofactors: Zn(2+)
  Location: Cytoplasm
  Evidence for the pathway: by sequence model

Pathway: D-glycero-D-manno-heptose 7-phosphate biosynthesis (carbohydrate biosynthesis) in Shewanella frigidimarina (strain NCIMB 400).
